Molybdopterin biosynthesis in Methanococcus maripaludis (strain DSM 14266 / JCM 13030 / NBRC 101832 / S2 / LL)

Class: Cofactor biosynthesis

Member: Probable GTP 3',8-cyclase, gene moaA (MMP0571), UniProt Q6LZQ3, EC 4.1.99.22
  GTP + AH2 + S-adenosyl-L-methionine = (8S)-3',8-cyclo-7,8-dihydroguanosine 5'-triphosphate + 5'-deoxyadenosine + L-methionine + A + H(+) [RHEA:49576]
  Cofactors: [4Fe-4S] cluster
  Function: Catalyzes the cyclization of GTP to (8S)-3',8-cyclo-7,8-dihydroguanosine 5'-triphosphate.
  Evidence for the pathway: by sequence model
